Acetic acid, glacial (USP)
KEGG drug D00010
Also called: Acetic acid (JP18/NF); Glacial acetic acid (JP18); Acetasol (TN)

[Properties]
Formula: C2H4O2
Exact mass: 60.0211
Mol weight: 60.05

[Efficacy]
Antibacterial, Antifungal, Emollient, Pharmaceutic aid (acidifying, flavor, lavage)

[Classification]
Anatomical Therapeutic Chemical (ATC) classification > G GENITO URINARY SYSTEM AND SEX HORMONES > G01 GYNECOLOGICAL ANTIINFECTIVES AND ANTISEPTICS > G01A ANTIINFECTIVES AND ANTISEPTICS, EXCL. COMBINATIONS WITH CORTICOSTEROIDS > G01AD Organic acids > G01AD02 Acetic acid
Anatomical Therapeutic Chemical (ATC) classification > S SENSORY ORGANS > S02 OTOLOGICALS > S02A ANTIINFECTIVES > S02AA Antiinfectives > S02AA10 Acetic acid
USP drug classification > Antibacterials > Antibacterials, Other > Acetic Acid
USP drug classification > Dermatological Agents > Topical Anti-infectives > Antibacterials, Dermatological > Acetic Acid
USP drug classification > Otic Agents > Otic Anti-Infectives > Acetic Acid
Therapeutic category of drugs in Japan > 2  Agents affecting individual organs > 26  Epidermides > 264  Analgesics, anti-itchings, astringents, anti-inflammatory agents > 2649  Others
Therapeutic category of drugs in Japan > 2  Agents affecting individual organs > 26  Epidermides > 266  Emollients > 2661  Organic acids
Therapeutic category of drugs in Japan > 7  Agents not mainly for therapeutic purpose > 71  Dispensing medicines > 719  Miscellaneous > 7190  Miscellaneous
Risk category of Japanese OTC drugs > Third-class OTC drugs > Inorganic and organic chemicals > Acetic acid
Drugs listed in the Japanese Pharmacopoeia > Chemicals

[Comment]
Treatment of superficial infections of the external auditory canal caused by organisms susceptible to the action of the antimicrobial
Same as: C00033
Therapeutic category: 2649 2661 7190
ATC code: G01AD02 S02AA10
Product: D00010<JP/US>

[Cross-references]
CAS: 64-19-7
PubChem: 7847078
PDB-CCD: ACT[PDBj] ACY[PDBj]
LigandBox: D00010
NIKKAJI: J2.355H
